APLN: pathway-derived functional interactions
Reactome functional interaction network. Organism: Homo sapiens.

APLN is functionally linked, without direction, to [same complex, shared input] APLNR, GNAI1, GNAI2, GNAI3, GNAT3, GNB1, GNG2.
APLN is inhibited by (-) [inhibition] GPSM1, GPSM3.